Type: protein
Organism: Homo sapiens

Curated causal relations that act on it:
- FBXO3 (F-box only protein 3) destabilizes [this protein] by binding.
  Evidence (PMID 25721664; Homo sapiens, HEK-293 cell): F-box protein Fbxo3 targets Smurf1 ubiquitin ligase for ubiquitination and degradation. Here we show that another F-box protein Fbxo3, belonging to the FBXO type protein family, also interacts with and targets Smurf1 for poly-ubiquitination and proteasomal degradation. The SCF complex is composed of F-box protein, Skp1, Cullin1 (Cul1) and ROC1. Fbxo3, whose substrates are few, forms SCF Fbxo3 ubiquitin ligase and regulates the degradations of [this protein], p62, HIPK2 and p300 through the ubiquitin-proteasome pathway.
- Cullin 1-RBX1-Skp1 (complex: RBX1, SKP1, CUL1) destabilizes [this protein] by polyubiquitination.
  Evidence (PMID 25721664; Homo sapiens, HEK-293 cell): F-box protein Fbxo3 targets Smurf1 ubiquitin ligase for ubiquitination and degradation. Here we show that another F-box protein Fbxo3, belonging to the FBXO type protein family, also interacts with and targets Smurf1 for poly-ubiquitination and proteasomal degradation. The SCF complex is composed of F-box protein, Skp1, Cullin1 (Cul1) and ROC1. Fbxo3, whose substrates are few, forms SCF Fbxo3 ubiquitin ligase and regulates the degradations of [this protein], p62, HIPK2 and p300 through the ubiquitin-proteasome pathway.

Regulated entity: FBXL2
Identifier: Q9UKC9
Protein name: F-box/LRR-repeat protein 2